H2AC15 (Homo sapiens): relations recorded in PhosphoSitePlus

H2AC15 has its phosphorylation controlled by BUB1 [PMID 18669648, 20068231, 20929775, 21712546, 22071147, 22099307 and 12 more]; CSNK2A1 [PMID 34532094]; DCAF1 [PMID 18669648, 20068231, 20929775, 21712546, 22071147, 22099307 and 12 more]; RPS6KA5 [PMID 15010469, 16319397, 21406692, 28784805]; TRPM6 [PMID 15010469, 16319397, 21406692, 28784805]; VRK1 [PMID 18669648, 20068231, 20929775, 21712546, 22071147, 22099307 and 12 more].